hsa-miR-4756-3p
Homo sapiens, miRTarBase

Content: experimentally tested microRNA to target interactions; genes are those of the organism named

Repressed targets with strong evidence (1):
- FOXM1 (forkhead box M1): Luciferase reporter assay, Western blotting, qRT-PCR; PMID 31554904

Weak evidence from HITS-CLIP, PMID 19536157 (3):
- CLDN10 (claudin 10)
- COPS8 (COP9 signalosome subunit 8)
- ZNF799 (zinc finger protein 799)

Weak evidence from HITS-CLIP, PMID 23313552 (2):
- SLCO3A1 (solute carrier organic anion transporter family member 3A1)
- PTPDC1 (protein tyrosine phosphatase domain containing 1)

Weak evidence from HITS-CLIP, PMID 23706177 (6):
IBA57, DNAH9, CEP20, MCUR1, MYPN, SMS

Weak evidence from HITS-CLIP, PMID 23824327 (12):
CREG2, CCDC174, CAPN13, PEX26, CREB3L2, PDPK1, ATP8B3, EXOC5, ATP1B4, ZBTB21, PDZD2, HYCC2

Weak evidence from HITS-CLIP, PMID 24906430 (1):
- PARP15 (poly(ADP-ribose) polymerase family member 15)

Weak evidence from HITS-CLIP, PMID 27418678 (2):
KLHL38, RPS27A

Weak evidence from HITS-CLIP, PMID 28735896 (1):
- ANKLE1 (ankyrin repeat and LEM domain containing 1)

Weak evidence from PAR-CLIP, PMID 20371350 (9):
ATG10, DDI2, GNG5, LHX6, PDIA6, POLE3, POU2F1, PRMT6, PTGES3L

Weak evidence from PAR-CLIP, PMID 21572407 (13):
KIAA1958, CCND1, NFYB, KANSL1, SHISA9, RAB32, BUB1, LCLAT1, RAB22A, PDCD1, OPHN1, CHEK2, RSRC1

Weak evidence from PAR-CLIP, PMID 22012620 (9):
DNAJB6 FAM81B GGA2 HCFC2 HOMEZ NUP58 QSER1 SLAIN2 ZNF451

Weak evidence from PAR-CLIP, PMID 22100165 (6):
BCAS1 LRRC57 NAPEPLD SDC1 SYT9 TSPYL1

Weak evidence from PAR-CLIP, PMID 22291592 (4):
- AGO1 (argonaute RISC component 1)
- CLMN (calmin)
- IFNE (interferon epsilon)
- SLC36A1 (solute carrier family 36 member 1)

Weak evidence from PAR-CLIP, PMID 23446348 (3):
LAPTM4B, INCENP, ZFP30

Weak evidence from PAR-CLIP, PMID 23592263 (30):
- CNBP (CCHC-type zinc finger nucleic acid binding protein)
- DVL3 (dishevelled segment polarity protein 3)
- GXYLT1 (glucoside xylosyltransferase 1)
- KAT7 (lysine acetyltransferase 7)
- CLSPN (claspin)
- ABHD2 (abhydrolase domain containing 2, acylglycerol lipase)
- ZNF490 (zinc finger protein 490)
- PPP2R1B (protein phosphatase 2 scaffold subunit Abeta)
- B3GNT2 (UDP-GlcNAc:betaGal beta-1,3-N-acetylglucosaminyltransferase 2)
- TMED5 (transmembrane p24 trafficking protein 5)
- FXR2 (FMR1 autosomal homolog 2)
- INTS2 (integrator complex subunit 2)
- PANK3 (pantothenate kinase 3)
- HHIPL1 (HHIP like 1)
- ADRB1 (adrenoceptor beta 1)
- STING1 (stimulator of interferon response cGAMP interactor 1)
- GRAP2 (GRB2 related adaptor protein 2)
- MAP3K2 (mitogen-activated protein kinase kinase kinase 2)
- HLA-A (major histocompatibility complex, class I, A)
- SGK1 (serum/glucocorticoid regulated kinase 1)
- TIMM8A (translocase of inner mitochondrial membrane 8A)
- VGLL4 (vestigial like family member 4)
- CILK1 (ciliogenesis associated kinase 1)
- ARHGAP39 (Rho GTPase activating protein 39)
- GRWD1 (glutamate rich WD repeat containing 1)
- TLCD2 (TLC domain containing 2)
- TNRC6A (trinucleotide repeat containing adaptor 6A)
- TMEM109 (transmembrane protein 109)
- SLC7A1 (solute carrier family 7 member 1)
- MSANTD3 (Myb/SANT DNA binding domain containing 3)

Weak evidence from PAR-CLIP, PMID 24398324 (2):
NCOA5, ZBTB22

Weak evidence from PAR-CLIP, PMID 26701625 (16):
- P4HB (prolyl 4-hydroxylase subunit beta)
- CXCL5 (C-X-C motif chemokine ligand 5)
- NCS1 (neuronal calcium sensor 1)
- NLE1 (notchless homolog 1)
- HDGF (heparin binding growth factor)
- TEX261 (testis expressed 261)
- TCTN2 (tectonic family member 2)
- HDAC5 (histone deacetylase 5)
- RNASEL (ribonuclease L)
- NONO (non-POU domain containing octamer binding)
- TTYH3 (tweety family member 3)
- SMC1A (structural maintenance of chromosomes 1A)
- PPL (periplakin)
- IGF2R (insulin like growth factor 2 receptor)
- FBXL18 (F-box and leucine rich repeat protein 18)
- TUBB4A (tubulin beta 4A class IVa)

Weak evidence from PAR-CLIP, PMID 27292025 (19):
- SMIM19 (small integral membrane protein 19)
- CD47 (CD47 molecule)
- CHMP1B (charged multivesicular body protein 1B)
- MEAF6 (MYST/Esa1 associated factor 6)
- COLCA1 (colorectal cancer associated 1)
- TMEM91 (transmembrane protein 91)
- CRCP (CGRP receptor component)
- PLAA (phospholipase A2 activating protein)
- TMPRSS12 (transmembrane serine protease 12)
- TRMO (tRNA methyltransferase O)
- COMT (catechol-O-methyltransferase)
- RDH10 (retinol dehydrogenase 10)
- KIAA1755 (KIAA1755)
- CYP8B1 (cytochrome P450 family 8 subfamily B member 1)
- ZNF805 (zinc finger protein 805)
- AFG2A (AAA ATPase AFG2A)
- CCDC15 (coiled-coil domain containing 15)
- TANK (TRAF family member associated NFKB activator)
- RPL24 (ribosomal protein L24)
